MCM2 (minichromosome maintenance complex component 2)
Homo sapiens, CollecTRI2

Regulator class: candidate transcription cofactor
Content: signed links from curated resources and from text mining of abstracts (ExTRI2); counts in brackets are statements of an increase or a decrease

Activated targets (6):
- CHEK2 (checkpoint kinase 2): ExTRI2; PMID 27964702
- RB1 (RB transcriptional corepressor 1): ExTRI2; PMID 25738322
- BCL2 (BCL2 apoptosis regulator): ExTRI2; PMID 35307646
- ATRIP (ATR interacting protein): ExTRI2; PMID 29442041
- CCND1 (cyclin D1): ExTRI2 (2 up, 0 down); PMID 25738322, 35307646
- CDK4 (cyclin dependent kinase 4): ExTRI2; PMID 25738322

Repressed targets (5):
- BAX (BCL2 associated X, apoptosis regulator): ExTRI2; PMID 35307646
- CCNA2 (cyclin A2): ExTRI2; PMID 20661220
- CDKN1A (cyclin dependent kinase inhibitor 1A): ExTRI2; PMID 25738322
- TP53 (tumor protein p53): ExTRI2 (0 up, 3 down); PMID 35307646, 31322224, 25738322, 20969626
- TP53BP1 (tumor protein p53 binding protein 1): ExTRI2; PMID 29990989

Targets with no sign in the literature, given a positive sign by the database's default rules (2):
- SNF8 (SNF8 subunit of ESCRT-II): TRRUST; PMID 19819239
- TCF3 (transcription factor 3): ExTRI2; PMID 28045896
